# cellobiose transport system ATP-binding protein
KEGG ortholog K10243
Symbol: ABC.CEB.A, msiK

## Pathways
* ABC transporters

## Functional classification
* KEGG pathway modules > Structural complex > Environmental information processing > Saccharide and polyol transport system > M00206  Cellobiose transport system
* KEGG pathway modules > Structural complex > Environmental information processing > Saccharide and polyol transport system > M00200  Putative sorbitol/mannitol transport system
* Transporters > ABC Transporters, Prokaryotic Type > Saccharide and polyol transporters > Cellobiose transporter [Table]
* Transporters > ABC Transporters, Prokaryotic Type > Saccharide and polyol transporters > Putative sorbitol/mannitol transporter [Table]

## References
* Schneider E. ABC transporters catalyzing carbohydrate uptake. Res Microbiol 152:303-10 (2001)
* Schlosser A et al. Characterization of the binding protein-dependent cellobiose and cellotriose transport system of the cellulose degrader Streptomyces reticuli. Appl Environ Microbiol 65:2636-43 (1999)
* Stein MA et al. Cloning, nucleotide sequence, and overexpression of smoS, a component of a novel operon encoding an ABC transporter and polyol dehydrogenases of Rhodobacter sphaeroides Si4. J Bacteriol 179:6335-40 (1997) PMID:9335280
